Role of Itch in canonical Hh pathway
Targeting Hedgehog Signalling through the Ubiquitylation Process: The Multiple Roles of the HECT-E3 Ligase Itch. Paola Infante, et al. Cells. 2019 Feb;8(2):98. PMC6407099, F3

Role of Itch in canonical Hh pathway. (A) Model of the Numb/Itch-dependent regulation of GLI1 activity. Numb binds WW2 domain of Itch, releases Itch from its close-inactive conformation, thus allowing the recruitment of GLI1 and its degradation. In cancer, loss of Numb impairs this process enhancing GLI1 activity and promoting cell proliferation and tumorigenesis. (B) Model of the β-arrestin2/Itch-dependent regulation of the SuFu function. Itch, in complex with β-arrestin2, binds and ubiquitylates SuFu. This event does not lead to SuFu degradation but increases the association between SuFu and GLI3 promoting the generation of GLI3 repressor form (GLI3R) and inhibiting Hh signalling. Alterations in this mechanism, caused by SuFu mutations that make it insensitive to Itch-dependent ubiquitylation, are responsible for MB development.

Candidate Homo sapiens genes, from OCR of the figure and alias matching: ITCH, GLI1, NUMB, C2, SMO, PTCH1, SUFU, GLI3
